Downstream signaling in naïve CD8+ T cells
Signed pathway graph from NCI-PID. Organism: Homo sapiens.
Genes (32): BRAF, CALM1, EGR1, EGR4, ELK1, EOMES, FASLG, FOS, FOSL1, GZMB, IFNG, IL2, IL2RA, IL2RB, IL2RG, JUN, JUNB, MAPK8, MAPK9, NFATC1, PRF1, PRKCA, PRKCB, PRKCE, PRKCQ, PTPN7, RAF1, STAT4, TNF, TNFRSF18, TNFRSF4, TNFRSF9

- tyrosine phosphorylation of Stat5 protein activates transcription of (+) TNFRSF9; TNFRSF18; GZMB; TNFRSF4; PRF1; IL2RA
- PRKCQ activates or gives rise to (+) ERK1-2-active; MAPK8
- PRKCQ activates transcription of (+) FASLG
- PRKCQ represses transcription of (-) TNF
- MAPK9 represses transcription of (-) IL2; IFNG
- MAPK9 suppresses (-) alpha-beta T cell proliferation (process)
- PRKCB activates or gives rise to (+) RAF1; BRAF; MAPK8
- MAPK8 activates or gives rise to (+) JUN
- TCR/CD3/MHC I/CD8 activates or gives rise to (+) JUN
- EOMES activates transcription of (+) IFNG; PRF1
- PRKCA activates or gives rise to (+) RAF1; BRAF
- RAS family/GTP activates or gives rise to (+) RAF1; BRAF
- BRAF activates or gives rise to (+) MEK1-2
- RAF1 activates or gives rise to (+) MEK1-2
- MEK1-2 activates or gives rise to (+) ERK1-2-active
- CD8-positive alpha-beta T cell lineage commitment activates transcription of (+) IL2RG
- CaM/Ca2+ is a complex of CALM1, Ca2+
- CaM/Ca2+/Calcineurin A alpha-beta B1 is a complex of CaM/Ca2+, Calcineurin A alpha-beta B1
- CaM/Ca2+/Calcineurin A alpha-beta B1 activates or gives rise to (+) NFAT1-c-4-active
- Interferon receptor/Type I IFN activates transcription of (+) IFNG
- JAK-STAT cascade promotes (+) regulation of survival gene product expression (process)
- NFAT1-c-4 activates or gives rise to (+) NFAT1-c-4-active
- NFAT1-c-4 (dimer)/EGR4 is a complex of EGR4, NFAT1-c-4-active
- NFAT1-c-4 (dimer)/EGR4 activates transcription of (+) TNF
- NFAT1-c-4 (dimer)/EGR1 is a complex of EGR1, NFAT1-c-4-active
- NFAT1-c-4 (dimer)/EGR1 activates transcription of (+) TNF
- JunB/Fra1/NFAT1-c-4 is a complex of NFAT1-c-4-active, FOSL1, JUNB
- JunB/Fra1/NFAT1-c-4 activates transcription of (+) IL2
- NFAT1/AP-1 activates transcription of (+) FASLG
- NFATc activates transcription of (+) IFNG
- PI3K Class IA activates transcription of (+) FASLG
- PRKCE activates transcription of (+) FASLG
- PTPN7 activates or gives rise to (+) ERK1-2
- STAT4 (dimer) activates transcription of (+) IFNG
- interleukin-12 receptor activity activates transcription of (+) IFNG
- AP-1/NFAT1-c-4 is a complex of NFAT1-c-4-active, JUN, FOS
- AP-1/NFAT1-c-4 activates transcription of (+) IFNG; IL2; IL2RA
- IL2 promotes (+) alpha-beta T cell proliferation (process)
- IL2/IL2R is a complex of TCR/CD3/MHC I/CD8, IL2R, IL2
- IL2/IL2R activates transcription of (+) TNFRSF9; TNFRSF18; GZMB; TNFRSF4; PRF1; IL2RA
- IL2/IL2R represses transcription of (-) IL2RG
- IL2R gamma cytokines/IL2R gamma is a complex of TCR/CD3/MHC I/CD8, IL2RG, IL2R gamma cytokines
- IL2R gamma cytokines/IL2R gamma promotes (+) regulation of survival gene product expression (process)
- IL2R is a complex of IL2RG, IL2RB, IL2RA
- PRF1 promotes (+) cytotoxic T cell degranulation (process)
- ERK1-2-active activates or gives rise to (+) ERK1-2-active; ERK1-2; FOS
- ERK1-2 activates or gives rise to (+) ERK1-2-active
- ERK1-2/ELK1 is a complex of ERK1-2-active, ELK1
- ERK1-2/ELK1 activates transcription of (+) FOS
- FOS activates or gives rise to (+) FOS